# RHOU
Type: protein
Organism: Homo sapiens
Identifier: Q7L0Q8
Protein name: Rho-related GTP-binding protein RhoU

Curated causal relations that act on it:
SRC (Proto-oncogene tyrosine-protein kinase Src) down-regulates the activity of RHOU by phosphorylation at Tyr254 (SKSWWKKyCCFV).
  Evidence (PMID 20547754; Homo sapiens, NCI-H1299 cell): Regulation of the Rho family small GTPase Wrch-1/RhoU by C-terminal tyrosine phosphorylation requires Src. Phosphorylation at Y254 negatively regulates Wrch-1-mediated biological functions.Serum-stimulated tyrosine phosphorylation and relocalization of Wrch-1 decreases its activation of downstream effectors in a Y254-dependent manner.

has-mir-126-3p (microRNA) represses the expression of RHOU by post transcriptional regulation.
  Evidence (PMID 23811937; Mus musculus): To understand the role of and RHOU in miR-126-mediated Wnt/β-catenin signaling pathway, we examined the downstream gene expression after CVB3 infection. We first confirmed that miR-126 mimetic suppressed RHOU expression, while miR-126 inhibitor increased WRCH1 expression.